MNXR206031: reaction in the MetaNetX namespace

Reaction: S-adenosyl-L-homocysteine (MNXM1102167) + Histone N6-methyl-L-lysine (MNXM1563862) + H(+) (MNXM1) = S-adenosyl-L-methionine (MNXM1363767) + Peptidyl-L-lysine (MNXM1564061)
Mass and charge balanced.
Compounds:
- S-adenosyl-L-homocysteine (MNXM1102167; chebi:57856), C14H20N6O5S, charge 0, SMILES NC1=NC=NC2=C1N=CN2[C@@H]1O[C@H](CSCC[C@H]([NH3+])C(=O)[O-])[C@@H](O)[C@H]1O
- Histone N6-methyl-L-lysine (MNXM1563862; vmhM:Nmelys), C8H15N3O2*2, charge 0, SMILES [*]NC(=O)[C@H](CCCCNC)NC([*])=O
- H(+) (MNXM1; mnx:PROTON), H, charge 1, SMILES [H+]
- S-adenosyl-L-methionine (MNXM1363767; chebi:59789), C15H23N6O5S, charge 1, SMILES C[S+](CC[C@H]([NH3+])C(=O)[O-])C[C@H]1O[C@@H](N2C=NC3=C2N=CN=C3N)[C@H](O)[C@@H]1O
- Peptidyl-L-lysine (MNXM1564061; vmhM:peplys), C7H13N3O2*2, charge 0, SMILES [*]NC(=O)[C@H](CCCCN)NC([*])=O

The same reaction in each source database:
- VMH LYSMTF1n: S-Adenosyl-L-methionine + Peptidyl-L-lysine => S-Adenosyl-L-homocysteine + Histone N6-methyl-L-lysine
